Kinetic measurements of one enzymatic reaction
Bacillus amyloliquefaciens: subtilisin (EC 3.4.21.62), apr (P00782). Source: Kinetic specificities of BPN' and Carlsberg subtilisins. Mapping the aromatic binding site (PMID 102640).
  - forward direction; rate law Michaelis-Menten; pH 7.8, 25 °C; Km(N-Acetyl-O-trans-p-phenylazobenzoyl-L-tyrosine methyl ester) 0.00065 ± 2e-05 M, kcat/Km(N-Acetyl-O-trans-p-phenylazobenzoyl-L-tyrosine methyl ester) 5900 ± 200 M^-1 s^-1, kcat 3.8 ± 0.1 s^-1
Bacillus licheniformis: subtilisin (EC 3.4.21.62), subC (P00780). Source: Kinetic specificities of BPN' and Carlsberg subtilisins. Mapping the aromatic binding site (PMID 102640).
  - forward direction; rate law Michaelis-Menten; pH 7.8, 25 °C; Km(N-Acetyl-O-trans-p-phenylazobenzoyl-L-tyrosine methyl ester) 0.0013 ± 0.0002 M, kcat 27.1 ± 2.6 s^-1, kcat/Km(N-Acetyl-O-trans-p-phenylazobenzoyl-L-tyrosine methyl ester) 2.1e+04 ± 3800 M^-1 s^-1

Reaction: H2O + N-Acetyl-O-trans-p-phenylazobenzoyl-L-tyrosine methyl ester <-> Methanol + N-Acetyl-O-trans-p-phenylazobenzoyl-L-tyrosine (SABIO-RK)
MetaNetX Reaction: MNXR132258